Hypothetical modules and cold response pathways of eggplant
Comparative physiology and transcriptome response patterns in cold-tolerant and cold-sensitive varieties of Solanum melongena. Peng cai, et al. BMC Plant Biol. 2024;24(NA). PMC11003173, F10

Hypothetical modules and cold response pathways of eggplant. The red box represents the cold response factor identified from the co-expression network

Possible Homo sapiens genes, matched automatically to the figure's text: MYB, ERF, CBL
